Left side:
- 1D-myo-inositol 1,3,4-trisphosphate [1D-myo-inositol 1,3,4-trisphosphate(6−)]: CHEBI:58414; formula C6H9O15P3, charge -6; SMILES O=P([O-])([O-])O[C@H]1[C@H](O)[C@@H](O)[C@H](OP(=O)([O-])[O-])[C@@H](OP(=O)([O-])[O-])[C@H]1O
- 1D-myo-inositol 1,3,4,5,6-pentakisphosphate [myo-inositol 1,3,4,5,6-pentakisphosphate(10−)]: CHEBI:57733; formula C6H7O21P5, charge -10; SMILES O=P([O-])([O-])O[C@@H]1[C@@H](OP(=O)([O-])[O-])[C@H](OP(=O)([O-])[O-])[C@H](O)[C@H](OP(=O)([O-])[O-])[C@H]1OP(=O)([O-])[O-]
Right side:
- 1D-myo-inositol 3,4,5,6-tetrakisphosphate [1D-myo-inositol 3,4,5,6-tetrakisphosphate(8−)]: CHEBI:57539; formula C6H8O18P4, charge -8; SMILES O=P([O-])([O-])O[C@H]1[C@H](OP(=O)([O-])[O-])[C@@H](OP(=O)([O-])[O-])[C@@H](O)[C@@H](O)[C@@H]1OP(=O)([O-])[O-]
- 1D-myo-inositol 1,3,4,5-tetrakisphosphate [1D-myo-inositol 1,3,4,5-tetrakisphosphate(8−)]: CHEBI:57895; formula C6H8O18P4, charge -8; SMILES O=P([O-])([O-])O[C@H]1[C@H](O)[C@@H](OP(=O)([O-])[O-])[C@H](OP(=O)([O-])[O-])[C@@H](OP(=O)([O-])[O-])[C@H]1O
Reaction SMILES (left to right): O=P([O-])([O-])O[C@H]1[C@H](O)[C@@H](O)[C@H](OP(=O)([O-])[O-])[C@@H](OP(=O)([O-])[O-])[C@H]1O.O=P([O-])([O-])O[C@@H]1[C@@H](OP(=O)([O-])[O-])[C@H](OP(=O)([O-])[O-])[C@H](O)[C@H](OP(=O)([O-])[O-])[C@H]1OP(=O)([O-])[O-]>>O=P([O-])([O-])O[C@H]1[C@H](OP(=O)([O-])[O-])[C@@H](OP(=O)([O-])[O-])[C@@H](O)[C@@H](O)[C@@H]1OP(=O)([O-])[O-].O=P([O-])([O-])O[C@H]1[C@H](O)[C@@H](OP(=O)([O-])[O-])[C@H](OP(=O)([O-])[O-])[C@@H](OP(=O)([O-])[O-])[C@H]1O
Status: approved, chemically balanced.

Enzymes curated in Swiss-Prot (6 proteins, 6 organisms):
- Homo sapiens (Human): ITPK1, Inositol-tetrakisphosphate 1-kinase (Q13572; physiological direction left-to-right and right-to-left; experimental; PMID:17616525)
- Bos taurus (Bovine): ITPK1, Inositol-tetrakisphosphate 1-kinase (P0C0T1; physiological direction left-to-right and right-to-left; by similarity)
- Danio rerio (Zebrafish) (Brachydanio rerio): itpk1, Inositol-tetrakisphosphate 1-kinase (Q7ZU91; physiological direction left-to-right and right-to-left; by similarity)
- Gallus gallus (Chicken): ITPK1, Inositol-tetrakisphosphate 1-kinase (Q5F480; physiological direction left-to-right and right-to-left; by similarity)
- Mus musculus (Mouse): Itpk1, Inositol-tetrakisphosphate 1-kinase (Q8BYN3; physiological direction left-to-right and right-to-left; by similarity)
- Xenopus laevis (African clawed frog): itpk1, Inositol-tetrakisphosphate 1-kinase (Q7SY78; physiological direction left-to-right and right-to-left; by similarity)

Literature: PMID:17616525

These participants make up RHEA:70271: 1D-myo-inositol 1,3,4-trisphosphate + 1D-myo-inositol 1,3,4,5,6-pentakisphosphate = 1D-myo-inositol 3,4,5,6-tetrakisphosphate + 1D-myo-inositol 1,3,4,5-tetrakisphosphate
